A human disease entry

## Genes
  (HOS) TBX5 (T-box transcription factor 5)
  (HHS-S) LMNA (lamin A/C)

## Pathways
  Cytoskeleton in muscle cells (hsa04820)

## Networks
  Cytoskeleton in muscle cells (nt06539)

The disease described above: Heart-hand syndrome
KEGG disease H02725
Category: Congenital malformation

Heart-hand syndrome (HHS) is a clinically and genetically heterogeneous disorder characterized by the co-occurrence of a congenital cardiac disease and limb malformations. HHS includes the most common type HHS of Holt-Oram syndrome (HOS) and several rare types. TBX5 and LMNA are the only two genes found to contribute to HHS, causing HOS and HHS Slovenian type (HHS-S), respectively.

## Subgroups
  Holt-Oram syndrome
  Berk-Tabatznik syndrome
  Heart-hand syndrome, Slovenian type
  Long thumb brachydactyly syndrome

## Classification
  Human diseases in ICD-11 classification > 20 Developmental anomalies > Multiple developmental anomalies or syndromes > LD2F  Syndromes with multiple structural anomalies, without predominant body system involvement
  Pathway-based classification of diseases > Cellular processes > nt06539  Cytoskeleton in muscle cells

## Cross-references
  ICD-11: LD2F.1Y
  MeSH: C535326 C536784 C535852
  OMIM: 142900 610140

## References
  Mori AD and Bruneau BG. TBX5 mutations and congenital heart disease: Holt-Oram syndrome revealed. Curr Opin Cardiol 19:211-5 (2004) PMID:15096952 [HOS]
  Renou L et al. Heart-hand syndrome of Slovenian type: a new kind of laminopathy. J Med Genet 45:666-71 (2008) PMID:18611980 [HHS-S]
  Zaragoza MV et al. Heart-hand syndrome IV: a second family with LMNA-related cardiomyopathy and brachydactyly. Clin Genet 91:499-500 (2017) doi:10.1111/cge.12870
